Reaction: 1-tetradecanoyl-2-5,8,11,14,17-eicosapentaenoyl-sn-glycerol-3-phosphate (MNXM1093522) + choline (MNXM90) = Phosphatidylcholine(14:0/20:5(5Z,8Z,11Z,14Z,17Z)) (MNXM1093714) + H2O (WATER)
Not balanced or not checked.
Compounds:
- 1-tetradecanoyl-2-5,8,11,14,17-eicosapentaenoyl-sn-glycerol-3-phosphate (MNXM1093522; biggM:pa140205n3)
- choline (MNXM90; chebi:15354), C5H14NO, charge 1, SMILES C[N+](C)(C)CCO
- Phosphatidylcholine(14:0/20:5(5Z,8Z,11Z,14Z,17Z)) (MNXM1093714; biggM:pc140205n3)
- H2O (WATER; mnx:WATER), H2O, charge 0, SMILES [H]O[H]

The same reaction in each source database:
- BiGG: Choline C5H14NO + H+ + 1-tetradecanoyl-2-5,8,11,14,17-eicosapentaenoyl-sn-glycerol-3-phosphate = H2O H2O + Phosphatidylcholine(14:0/20:5(5Z,8Z,11Z,14Z,17Z))

Names: Phospholipase D (14:0/20:5(5Z,8Z,11Z,14Z,17Z)) (phosphatidylcholine)

Source identifiers: BiGG PLDPC_MYRS_EPA_c
MetaNetX MNXR162139
